Organism: Allokutzneria albata (Kibdelosporangium albatum)

Member: Bonnadiene synthase, gene SAMN04489726_2557, UniProt A0A1G9UQQ0, EC 4.2.3.223
  (2E,6E,10E)-geranylgeranyl diphosphate => bonnadiene + diphosphate [RHEA:78979] PMID:29758116
  Cofactors: Mg(2+)
  Evidence for the pathway: curator inference (PMID:29758116)
Member: Phomopsene synthase, gene SAMN04489726_3184, UniProt A0A1G9VRW7, EC 4.2.3.222, 4.2.3.224
  (2E,6E,10E)-geranylgeranyl diphosphate => phomopsene + diphosphate [RHEA:64856] PMID:29758116
  (2E,6E,10E)-geranylgeranyl diphosphate => allokutznerene + diphosphate [RHEA:78983] PMID:29758116
  Cofactors: Mg(2+)
  Evidence for the pathway: curator inference (PMID:29758116)

Pathway: terpenoid biosynthesis (secondary metabolite biosynthesis) in Allokutzneria albata (Kibdelosporangium albatum).
